Type: peptide

Targets:
GPR15 [GPR15] (agonist; pEC50 5.8; human; PMID 28900043)
MRGPRX1 [MRGPRX1] (agonist; pEC50 4.7; human; PMID 35704588)
MRGPRX2 [MRGPRX2] (agonist; pEC50 5.7; human; PMID 35704588)

Ligand: GPR15L